Organism: Homo sapiens
Source: CellPhoneDB v5

Ligand -> receptor pairs (+ joins subunits):
- CDH1 -> KLRG1 (ligand-receptor)
- CDH1 -> ITGB1+ITGA2 (adhesion-adhesion; PMID 12392763)
- CDH1 -> ITGB7+ITGAE (adhesion-adhesion)
- CDH2 -> FCER2 (ligand-receptor)
- CDH2 -> CDH2 (adhesion-adhesion)
- CDH3 -> CDH3 (adhesion-adhesion)
- CDH5 -> CDH5 (adhesion-adhesion)
- CDH6 -> CDH6 (adhesion-adhesion)
- CDH7 -> CDH7 (adhesion-adhesion)

Ligand-side genes: CDH1 (Cadherin-1); CDH2 (Cadherin-2); CDH3 (Cadherin-3); CDH5 (Cadherin-5); CDH6 (Cadherin-6); CDH7 (Cadherin-7)
Receptor genes: CDH2 (Cadherin-2); CDH3 (Cadherin-3); CDH5 (Cadherin-5); CDH6 (Cadherin-6); CDH7 (Cadherin-7); FCER2 (Low affinity immunoglobulin epsilon Fc receptor); ITGA2 (Integrin alpha-2); ITGAE (Integrin alpha-E); ITGB1 (Integrin beta-1); ITGB7 (Integrin beta-7); KLRG1 (Killer cell lectin-like receptor subfamily G member 1)

Signalling family: Adhesion by Cadherin